Organism: Homo sapiens

Ligands in cell-cell communication lists:
TNF (Tumor necrosis factor): listed by CellPhoneDB (via LIANA), LIANA consensus
PLXNB2 (Plexin-B2): listed by Baccin 2019 (via LIANA); most lists have ligand and receptor the other way round

Receptor: SEMA4C
Protein name: Semaphorin-4C